Reaction: NADH (MNXM10) + fenchone (MNXM164766) + H(+) (MNXM1) = (1S,2S,4R)-endo-fenchol (MNXM1371317) + NAD(+) (MNXM8)
Mass and charge balanced.
Compounds:
- NADH (MNXM10; chebi:57945), C21H27N7O14P2, charge -2, SMILES NC(=O)C1=CN([C@@H]2O[C@H](COP(=O)([O-])OP(=O)([O-])OC[C@H]3O[C@@H](N4C=NC5=C4N=CN=C5N)[C@H](O)[C@@H]3O)[C@@H](O)[C@H]2O)C=CC1
- fenchone (MNXM164766; chebi:4999), C10H16O, charge 0, SMILES CC12CCC(C1)C(C)(C)C2=O
- H(+) (MNXM1; mnx:PROTON), H, charge 1, SMILES [H+]
- (1S,2S,4R)-endo-fenchol (MNXM1371317; chebi:15405), C10H18O, charge 0, SMILES CC1(C)[C@@H]2CC[C@@](C)(C2)[C@@H]1O
- NAD(+) (MNXM8; chebi:57540), C21H26N7O14P2, charge -1, SMILES NC(=O)C1=CC=C[N+]([C@@H]2O[C@H](COP(=O)([O-])OP(=O)([O-])OC[C@H]3O[C@@H](N4C=NC5=C4N=CN=C5N)[C@H](O)[C@@H]3O)[C@@H](O)[C@H]2O)=C1

The same reaction in each source database:
- KEGG: (-)-endo-Fenchol + NAD+ <=> (1S,4R)-(+)-Fenchone + NADH + H+
- ModelSEED: NAD + Fenchyl alcohol = NADH + H+ + Fenchone

Names: (-)-endo-fenchol:NAD+ oxidoreductase; R09984; (-)-endo-fenchol dehydrogenase
EC numbers: 1.1.1.322 ((-)-endo-fenchol dehydrogenase)
Source identifiers: KEGG R09984, ModelSEED rxn16830
MetaNetX MNXR113374
